Pathway figure: Dietary Phytochemicals in Zinc Homeostasis: A Strategy for Prostate Cancer Management
Paper: Dietary Phytochemicals in Zinc Homeostasis: A Strategy for Prostate Cancer Management. Chandra K. Singh, et al. Nutrients. 2021 Jun;13(6):1867. PMC8226978, F1
Possible Homo sapiens genes, matched automatically to the figure's text: PTEN, BAD, BCL2, AR, STAT3, GC

Caption: The role of Zn and associated signaling in PCa. The PCa can be progressed via androgen-dependent and independent signaling mechanisms. In the androgen-dependent pathway, testosterone hormone binds to the androgen receptor (AR), which leads to its dissociation from heat shock proteins (HSP) and enables its nuclear translocation and binding to the androgen response element (ARE) increasing the expression of growth and survival genes as well as PSA. In the androgen-independent mechanism, growth factor signaling, cytokines and glucocorticoid signaling activate cell proliferative pathways such as PI3K-AKT, NF-κB, and JAK-STAT, leading to an increase in expression of growth and survival genes as well as prostate-specific antigen (PSA) []. Interestingly, Zn is known to modulate AR and PSA [] as well as other signaling molecules such as AKT [] and NF-κB [,]. Thus, Zn modulating agents could be used in the prevention and/or treatment of PCa. DHT, dihydrotestosterone; T/ DHEA, testosterone/dehydroepiandrosterone.
